PAX5 (paired box 5)
Homo sapiens, TRRUST v2

Content: regulatory links found by sentence-based text mining and checked by hand

Activated targets (10):
- BAX (BCL2 associated X, apoptosis regulator): PMID 22105368
- CD19 (CD19 molecule): PMID 15163413, 10666449, 12907641, 20208555
- CD79A (CD79a molecule): PMID 9545244
- CDKN1A (cyclin dependent kinase inhibitor 1A): PMID 22105368
- FHL2 (four and a half LIM domains 2): PMID 21540083
- LEF1 (lymphoid enhancer binding factor 1): PMID 9545244
- MET (MET proto-oncogene, receptor tyrosine kinase): PMID 24628993, 19139719
- MYCN (MYCN proto-oncogene, bHLH transcription factor): PMID 9545244
- TERT (telomerase reverse transcriptase): PMID 19806612
- TIMP1 (TIMP metallopeptidase inhibitor 1): PMID 22105368

Repressed targets (6):
- BCL2 (BCL2 apoptosis regulator): PMID 22105368
- BLK (BLK proto-oncogene, Src family tyrosine kinase): PMID 18697940
- CCND1 (cyclin D1): PMID 22105368
- MMP1 (matrix metallopeptidase 1): PMID 22105368
- PRDM1 (PR/SET domain 1): PMID 17682124, 22593617
- XBP1 (X-box binding protein 1): PMID 8627152

Targets reported both ways (1):
- TP53 (tumor protein p53): PMID 22105368, 8521821

Targets, direction not stated (4):
- FCER2 (Fc epsilon receptor II): PMID 12731041
- PRKCE (protein kinase C epsilon): PMID 9190940
- RAG2 (recombination activating 2): PMID 11094072, 12044781
- RB1 (RB transcriptional corepressor 1): PMID 10197586
